Imam2011_RhodobacterSphaeroides_MetabolicNetwork (BioModels MODEL1106220000): Pyrimidine metabolism
Organism: Cereibacter sphaeroides
45 reactions and 31 genes.

1. nucleoside diphosphate kinase (RXN0770)
   ATP + UDP <=> ADP + UTP  (cytosol)
   Genes: RSP_2894

2. nucleoside triphosphate pyrophosphohydrolase (RXN0775)
   UTP + H2O => UMP + Diphosphate + H  (cytosol)
   Genes: RSP_2912

3. 5-nucleotidase (RXN0783)
   UMP + H2O => Uridine + Orthophosphate  (cytosol)
   Genes: RSP_0955 or RSP_2545

4. uridylate kinase (RXN0794)
   ATP + UMP <=> ADP + UDP  (cytosol)
   Genes: RSP_2705 or RSP_3591

5. uracil phosphoribosyltransferase (RXN0798)
   UMP + Diphosphate <=> Uracil + 5-Phospho-alpha-D-ribose1-diphosphate  (cytosol)
   Genes: RSP_1598

6. purine nucleoside phosphorylase (RXN0769)
   Deoxyuridine + Orthophosphate <=> Uracil + 2-Deoxy-D-ribose1-phosphate  (cytosol)
   Genes: RSP_2207 or RSP_1595

7. dihydropyrimidine dehydrogenase (RXN1076)
   5,6-Dihydrouracil + NADP <=> Uracil + NADPH + H  (cytosol)
   Genes: RSP_0187

8. thymidine phosphorylase (RXN0808)
   Thymidine + Orthophosphate <=> Thymine + 2-Deoxy-D-ribose1-phosphate  (cytosol)
   Genes: RSP_1595

9. dihydropyrimidine dehydrogenase (RXN1077)
   5,6-Dihydrothymine + NADP <=> Thymine + NADPH + H  (cytosol)
   Genes: RSP_0187

10. orotate phosphoribosyltransferase (RXN0790)
   Orotidine5'-phosphate + Diphosphate <=> Orotate + 5-Phospho-alpha-D-ribose1-diphosphate  (cytosol)
   Genes: RSP_1929

11. dihydroorotate dehydrogenase 2 (RXN1444)
   (S)-Dihydroorotate + NAD <=> Orotate + NADH + H  (cytosol)
   Genes: RSP_0957

12. CTP synthetase (RXN0795)
   ATP + UTP + NH3 => ADP + Orthophosphate + CTP + 2 H  (cytosol)
   Genes: RSP_0368

13. nucleoside diphosphate kinase (RXN0771)
   ATP + CDP <=> ADP + CTP  (cytosol)
   Genes: RSP_2894

14. 2-deoxycytidine 5-triphosphate deaminase (RXN0796)
   CTP + H2O + H => UTP + NH3  (cytosol)
   Genes: RSP_2609

15. 2,3-cyclic-nucleotide 2-phosphodiesterase (RXN0779)
   2',3'-CyclicUMP + H2O => 3'-UMP + H  (cytosol)
   Genes: RSP_0709

16. stationary phase survival protein SurE (RXN0786)
   3'-UMP + H2O => Uridine + Orthophosphate  (cytosol)
   Genes: RSP_2545

17. 2,3-cyclic-nucleotide 2-phosphodiesterase (RXN0780)
   2',3'-CyclicCMP + H2O => 3'-CMP + H  (cytosol)
   Genes: RSP_0709

18. stationary phase survival protein SurE (RXN0787)
   3'-CMP + H2O => Cytidine + Orthophosphate  (cytosol)
   Genes: RSP_2545

19. cytidine deaminase (RXN0806)
   Cytidine + H2O + H => Uridine + NH3  (cytosol)
   Genes: RSP_1594 or RSP_2267

20. RXN1313
   Cytidine + H2O <=> Cytosine + D-Ribose  (cytosol)
   Genes: RSP_2914

21. cytosine deaminase (RXN0801)
   Cytosine + H2O + H => Uracil + NH3  (cytosol)
   Genes: RSP_0341

22. IMP cyclohydrolase (RXN0781)
   IMP + H2O <=> 1-(5'-Phosphoribosyl)-5-formamido-4-imidazolecarboxamide  (cytosol)
   Genes: RSP_1100

23. 5-nucleotidase (RXN0782)
   CMP + H2O => Cytidine + Orthophosphate  (cytosol)
   Genes: RSP_0955 or RSP_2545

24. 5-nucleotidase (RXN0784)
   dCMP + H2O => Deoxycytidine + Orthophosphate  (cytosol)
   Genes: RSP_0955 or RSP_2545

25. cytidine deaminase (RXN0807)
   Deoxycytidine + H2O + H => Deoxyuridine + NH3  (cytosol)
   Genes: RSP_1594 or RSP_2267

26. dihydroorotase (RXN0788)
   (S)-Dihydroorotate + H2O <=> N-Carbamoyl-L-aspartate + H  (cytosol)
   Genes: RSP_1003 or RSP_1930

27. dihydroorotate dehydrogenase 2 (RXN0789)
   (S)-Dihydroorotate + Oxygen => Orotate + H2O2  (cytosol)
   Genes: RSP_0957

28. orotidine 5-phosphate decarboxylase (RXN0791)
   Orotidine5'-phosphate + H => UMP + CO2  (cytosol)
   Genes: RSP_1404

29. cytidylate kinase (RXN0792)
   ATP + CMP => ADP + CDP  (cytosol)
   Genes: RSP_3591

30. ribonucleotide-diphosphate reductase (RXN0778)
   dCDP + Thioredoxindisulfide + H2O <=> Thioredoxin + CDP  (cytosol)
   Genes: RSP_2495 or RSP_3547

31. thioredoxin reductase (RXN0768)
   Thioredoxin + NADP <=> Thioredoxindisulfide + NADPH + H  (cytosol)
   Genes: RSP_1576

32. ribonucleotide-diphosphate reductase (RXN0777)
   dUDP + Thioredoxindisulfide + H2O <=> Thioredoxin + UDP  (cytosol)
   Genes: RSP_2495 or RSP_3547

33. cytidylate kinase (RXN0793)
   ATP + dCMP <=> ADP + dCDP  (cytosol)
   Genes: RSP_3591

34. nucleoside diphosphate kinase (RXN0773)
   ATP + dCDP <=> ADP + dCTP  (cytosol)
   Genes: RSP_2894

35. 2-deoxycytidine 5-triphosphate deaminase (RXN0797)
   dCTP + H2O + H => dUTP + NH3  (cytosol)
   Genes: RSP_2609

36. nucleoside diphosphate kinase (RXN0774)
   ATP + dUDP <=> ADP + dUTP  (cytosol)
   Genes: RSP_2894

37. nucleoside triphosphate pyrophosphohydrolase (RXN0776)
   dUTP + H2O => dUMP + Diphosphate + H  (cytosol)
   Genes: RSP_2912 or RSP_0598

38. thymidylate synthase (RXN0805)
   dUMP + 5,10-Methylenetetrahydrofolate <=> Dihydrofolate + dTMP  (cytosol)
   Genes: RSP_0390

39. 5-nucleotidase (RXN0785)
   dTMP + H2O => Thymidine + Orthophosphate  (cytosol)
   Genes: RSP_0955 or RSP_2545

40. thymidylate kinase (RXN0810)
   ATP + dTMP <=> ADP + dTDP  (cytosol)
   Genes: RSP_0551

41. nucleoside diphosphate kinase (RXN0772)
   ATP + dTDP <=> ADP + dTTP  (cytosol)
   Genes: RSP_2894

42. thymidylate kinase (RXN0811)
   ATP + dUMP <=> ADP + dUDP  (cytosol)
   Genes: RSP_0551

43. phenylhydantoinase (RXN0799)
   5,6-Dihydrouracil + H2O <=> 3-Ureidopropionate + H  (cytosol)
   Genes: RSP_0183 or RSP_3462

44. phenylhydantoinase (RXN0800)
   5,6-Dihydrothymine + H2O <=> 3-Ureidoisobutyrate + H  (cytosol)
   Genes: RSP_0183 or RSP_3462

45. cytosine deaminase (RXN0802)
   5-Methylcytosine + H2O + H => Thymine + NH3  (cytosol)
   Genes: RSP_0341